Glycolysis in Methanoregula boonei (strain DSM 21154 / JCM 14090 / 6A8)

Class: Carbohydrate degradation

Sub-pathway: pyruvate from D-glyceraldehyde 3-phosphate
Step 1 of 5: Glyceraldehyde-3-phosphate dehydrogenase, gene gap (Mboo_2454), UniProt A7IB57, EC 1.2.1.59
  D-glyceraldehyde 3-phosphate + phosphate + NADP(+) = (2R)-3-phospho-glyceroyl phosphate + NADPH + H(+) [RHEA:10296]
  D-glyceraldehyde 3-phosphate + phosphate + NAD(+) = (2R)-3-phospho-glyceroyl phosphate + NADH + H(+) [RHEA:10300]
  Location: Cytoplasm
  Evidence for the pathway: by sequence model
Step 3 of 5: 2,3-bisphosphoglycerate-dependent phosphoglycerate mutase, gene gpmA (Mboo_1450), UniProt A7I8A7, EC 5.4.2.11
  (2R)-2-phosphoglycerate = (2R)-3-phosphoglycerate [RHEA:15901]
  Function: Catalyzes the interconversion of 2-phosphoglycerate and 3-phosphoglycerate.
  Evidence for the pathway: by sequence model
